THUMPD3-AS1 (Homo sapiens): relations recorded in Comparative Toxicogenomics Database
This database curates links between chemicals and genes. Its gene-to-gene pairs are inferred by rule, often only because both genes are linked to the same chemical, so the cited papers may not show a direct effect.

THUMPD3-AS1 has its expression controlled by NOG [PMID 27188386].
THUMPD3-AS1 is affected by N,N-diethyl-m-toluamide [PMID 28991164]; acrylamide [PMID 32763439]; aflatoxin B1 [PMID 27153756]; cisplatin [PMID 27392435]; cyclosporin A [PMID 27989131]; dorsomorphin [PMID 27188386]; fipronil [PMID 28991164]; methylisothiazolinone [PMID 31629900]; methylmercury chloride [PMID 28001369]; sodium arsenite [PMID 34032870]; valproic acid [PMID 24383497, 24935251, 25979313, 26272509, 27188386].